Organism: Bacillus cereus (strain ATCC 14579 / DSM 31 / CCUG 7414 / JCM 2152 / NBRC 15305 / NCIMB 9373 / NCTC 2599 / NRRL B-3711)

Sub-pathway: L-isoleucine from 2-oxobutanoate
Step 2 of 4: Ketol-acid reductoisomerase (NADP(+)) 1, gene ilvC1 (BC_1399), UniProt Q81G13, EC 1.1.1.86
  (2R)-2,3-dihydroxy-3-methylbutanoate + NADP(+) = (2S)-2-acetolactate + NADPH + H(+) [RHEA:22068]
  (2R,3R)-2,3-dihydroxy-3-methylpentanoate + NADP(+) = (S)-2-ethyl-2-hydroxy-3-oxobutanoate + NADPH + H(+) [RHEA:13493]
  Cofactors: Mg(2+)
  Function: Involved in the biosynthesis of branched-chain amino acids (BCAA). Catalyzes an alkyl-migration followed by a ketol-acid reduction of (S)-2-acetolactate (S2AL) to yield (R)-2,3-dihydroxy-isovalerate. In the isomerase reaction, S2AL is rearranged via a Mg-dependent methyl migration to produce 3-hydroxy-3-methyl-2-ketobutyrate (HMKB). In the reductase reaction, this 2-ketoacid undergoes a metal-dependent reduction by NADPH to yield (R)-2,3-dihydroxy-isovalerate.
  Evidence for the pathway: by sequence model
Step 2 of 4: Ketol-acid reductoisomerase (NADP(+)) 2, gene ilvC2 (BC_1779), UniProt Q81F27, EC 1.1.1.86
  (2R)-2,3-dihydroxy-3-methylbutanoate + NADP(+) = (2S)-2-acetolactate + NADPH + H(+) [RHEA:22068]
  (2R,3R)-2,3-dihydroxy-3-methylpentanoate + NADP(+) = (S)-2-ethyl-2-hydroxy-3-oxobutanoate + NADPH + H(+) [RHEA:13493]
  Cofactors: Mg(2+)
  Function: Involved in the biosynthesis of branched-chain amino acids (BCAA). Catalyzes an alkyl-migration followed by a ketol-acid reduction of (S)-2-acetolactate (S2AL) to yield (R)-2,3-dihydroxy-isovalerate. In the isomerase reaction, S2AL is rearranged via a Mg-dependent methyl migration to produce 3-hydroxy-3-methyl-2-ketobutyrate (HMKB). In the reductase reaction, this 2-ketoacid undergoes a metal-dependent reduction by NADPH to yield (R)-2,3-dihydroxy-isovalerate.
  Evidence for the pathway: by sequence model
Step 3 of 4: Dihydroxy-acid dehydratase, gene ilvD (BC_1780), UniProt Q81F26, EC 4.2.1.9
  (2R)-2,3-dihydroxy-3-methylbutanoate => 3-methyl-2-oxobutanoate + H2O [RHEA:24809]
  (2R,3R)-2,3-dihydroxy-3-methylpentanoate => (S)-3-methyl-2-oxopentanoate + H2O [RHEA:27694]
  Cofactors: [2Fe-2S] cluster, Mg(2+)
  Function: Functions in the biosynthesis of branched-chain amino acids. Catalyzes the dehydration of (2R,3R)-2,3-dihydroxy-3-methylpentanoate (2,3-dihydroxy-3-methylvalerate) into 2-oxo-3-methylpentanoate (2-oxo-3-methylvalerate) and of (2R)-2,3-dihydroxy-3-methylbutanoate (2,3-dihydroxyisovalerate) into 2-oxo-3-methylbutanoate (2-oxoisovalerate), the penultimate precursor to L-isoleucine and L-valine, respectively.
  Evidence for the pathway: by sequence model

Pathway: L-isoleucine biosynthesis (amino-acid biosynthesis) in Bacillus cereus (strain ATCC 14579 / DSM 31 / CCUG 7414 / JCM 2152 / NBRC 15305 / NCIMB 9373 / NCTC 2599 / NRRL B-3711).
